Osmolarity two-component system protein SSK1 (SSK1, UniProt Q07084)

Organism: Saccharomyces cerevisiae S288C

Regulation:
Osmolarity two-component system protein SSK1 activates (+) Phosphorylated MAP kinase kinase kinase SSK2
Osmolarity two-component system protein SSK1 activates (+) Serine/threonine-protein kinase SSK22

Function:
Final receptor of the SLN1-YPD1-SSK1 two-component regulatory system, which controls activity of the HOG1 pathway in response to changes in the osmolarity of the extracellular environment. Under normal osmotic conditions, maintained in a phosphorylated and inactive state by the phosphorelay intermediate protein YPD1. Under conditions of high osmolarity, the histidine kinase SLN1 is no longer active and the unphosphorylated form of SSK1 interacts with and activates SSK2 and SSK22, two MAPKKKs that further stimulate the PBS2-HOG1 MAPKK-MAPK cascade. Unphosphorylated SSK1 is subsequently degraded by the UBC7-dependent ubiquitin-proteasome system to down-regulate the HOG1 pathway after completion of the osmotic adaptation.